igsf21b (ZFIN:ZDB-GENE-070424-59)
GO-CAM causal activity model. Organism: Danio rerio.

Annotated activities:
- igsf21b has protein binding [physical interaction: PMID 19765300]